ATPAF2: innate immunity interactions
Curated in InnateDB. Organism: Homo sapiens.

ATPAF2 interacts with ATP5B (physical association). two hybrid, PMID 25416956
TRIM23 interacts with ATPAF2 (physical association). two hybrid, PMID 25416956